ubiquinol-cytochrome c reductase core subunit 1
KEGG ortholog K00414
Symbol: QCR1, UQCRC1

## Pathways
- Oxidative phosphorylation (map00190)
- Metabolic pathways (map01100)
- Cardiac muscle contraction (map04260)
- Thermogenesis (map04714)
- Non-alcoholic fatty liver disease (map04932)
- Alzheimer disease (map05010)
- Parkinson disease (map05012)
- Amyotrophic lateral sclerosis (map05014)
- Huntington disease (map05016)
- Prion disease (map05020)
- Pathways of neurodegeneration - multiple diseases (map05022)
- Chemical carcinogenesis - reactive oxygen species (map05208)
- Diabetic cardiomyopathy (map05415)

## Modules
- Cytochrome bc1 complex (M00152)

## Diseases
- Parkinsonism with polyneuropathy (H02973)

## Functional classification
- KEGG Orthology (KO) > Brite Hierarchies > Protein families: metabolism > Peptidases and inhibitors
- Peptidases and inhibitors > Metallo peptidases > Family M16: pitrilysin family

## Genes in model organisms
- Homo sapiens (human): UQCRC1
- Mus musculus (house mouse): Uqcrc1
- Saccharomyces cerevisiae (budding yeast): COR1
- Rattus norvegicus (rat): Uqcrc1
- Danio rerio (zebrafish): uqcrc1

## Cross-references
- GO: 0008121

## References
- Hoffman GG et al. Complete coding sequence, intron/exon organization, and chromosomal location of the gene for the core I protein of human ubiquinol-cytochrome c reductase. J Biol Chem 268:21113-9 (1993) PMID:8407948
